Pathway figure: Biosynthetic pathway of tanshinones and GAs in S
Paper: Tanshinone and salvianolic acid biosynthesis are regulated by SmMYB98 in Salvia miltiorrhiza hairy roots. Xiaolong Hao, et al. J Adv Res. 2020 May;23:1-12. PMC7016019, Fig. 1

Caption: Biosynthetic pathway of tanshinones and GAs in S. miltiorrhiza. MVA pathway, mevalonate pathway; MEP pathway, 2-C-methyl-D-erythritol 4-phosphate pathway. Abbreviations for synthetases and compounds refer to the Abbreviations table and Introduction text.
